Caption: Schematic representation of the biosynthetic pathway for quercetin and catechin production, as influenced by seasonality. Enzyme abbreviations: ammonia-lyase (PAL), chalcone synthase (CHS), chalcone isomerase (CHI), flavanone 3-hydroxylase (F3H), flavonoid 3′-hydroxylase (F3′H), flavonol synthase (FLS), dihydroflavonol reductase (DFR), and leucoanthocyanidin reductase (LAR)
Paper: How Seasonality
May Shape Key Phenolic Compounds of Eugenia punicifolia: A Study Driven by NMR Metabolomics. Kidney O G Neves, et al. ACS Omega. 2025 Sep 20;10(38). PMC12489637, F6
Pathway figure: Schematic representation of the biosynthetic pathway for quercetin and catechin production, as influenced by seasonality
